Reactions and enzymes of one metabolic pathway
-  (EC 2.3.1): S-adenosyl-L-methionine + acetyl-CoA + malonyl-CoA = 3,5-dimethylorsellinate + S-adenosyl-L-homocysteine + CO2 + coenzyme A
   note: The complete equation for this NR-PKS-catalyzed reaction has not been reported |CITS: [22329759][25216349]|.; natural substrates
   ids: MetaCyc RXN-16072
-  (EC 2.3.1): andilesin A + acetyl-CoA = acetyl-andilesin A + coenzyme A
   note: natural substrates
   ids: MetaCyc RXN-16090
-  (EC 1.14.14): 3,5-dimethylorsellinate + dioxygen + reduced [NADPH-hemoprotein reductase] = 4,6-dihydroxy-2-(hydroxymethyl)-3,5-dimethylbenzoate + H2O + oxidized [NADPH-hemoprotein reductase]
   note: natural substrates, generic, protein
   ids: MetaCyc RXN-16073
-  (EC 1.14.13): farnesyl-5,7-dihydroxy-4,6-dimethylphthalide + dioxygen + reduced two electron carrier = epoxyfarnesyl-5,7-dihydroxy-4,6-dimethylphthalide + H2O + oxidized electron carrier
   note: natural substrates, generic
   ids: MetaCyc RXN-16080
-  (EC 1.14.20): preandiloid C + 2-oxoglutarate + L-ascorbate + dioxygen = andiconin + succinate + CO2 + dehydroascorbate + H2O
   note: natural substrates
   ids: MetaCyc RXN-16086
-  (EC 1.14.13): andiconin + dioxygen + NADPH + H+ = andilesin D + NADP+ + H2O
   note: natural substrates
   ids: MetaCyc RXN-16087
-  (EC 1.14.20): andilesin C + 2-oxoglutarate + dioxygen = anditomin + succinate + CO2 + H2O
   note: natural substrates
   ids: MetaCyc RXN-16093
-  (EC 2.5.1): 5,7-dihydroxy-4,6-dimethylphthalide + (2E,6E)-farnesyl diphosphate = farnesyl-5,7-dihydroxy-4,6-dimethylphthalide + diphosphate
   note: natural substrates
   ids: MetaCyc RXN-16078
-  (EC 1.1.99): andilesin A + oxidized electron carrier = andilesin D + reduced two electron carrier
   note: natural substrates, generic
   ids: MetaCyc RXN-16088
- no enzyme assigned: acetyl-andilesin A = andilesin B + acetate + H+
   note: natural substrates
   ids: MetaCyc RXN-16091
-  (EC 3.1.1): 4,6-dihydroxy-2-(hydroxymethyl)-3,5-dimethylbenzoate + H+ = 5,7-dihydroxy-4,6-dimethylphthalide + H2O
   note: natural substrates
   ids: MetaCyc RXN-16074
-  (EC 5.4.99): epoxyfarnesyl-5,7-dihydroxy-4,6-dimethylphthalide = preandiloid A
   note: natural substrates
   ids: MetaCyc RXN-16083
-  (EC 1.1.99): preandiloid A + oxidized electron carrier = preandiloid B + reduced two electron carrier
   note: natural substrates, generic
   ids: MetaCyc RXN-16084
-  (EC 1.1.99): preandiloid B + oxidized electron carrier = preandiloid C + reduced two electron carrier
   note: natural substrates, generic
   ids: MetaCyc RXN-16085
-  (EC 1.1.99): andilesin B + reduced two electron carrier = andilesin C + oxidized electron carrier
   note: natural substrates, generic
   ids: MetaCyc RXN-16092
Gene names in square brackets are Swiss-Prot proteins with that EC number.

Pathway: anditomin biosynthesis (MetaCyc pathway; reactions matched in BKMS-react)